Regulon: DinJ-YafQ regulon
Organism: Escherichia coli K-12 MG1655
Source: RegulonDB 14.5
Regulator type: transcription factor
Targets: 3 genes (0 activated, 3 repressed, 0 both)
Site symmetry: inverted-repeat
Sequences: binding site in capitals, flanks in lower case
The YafQ-DinJ toxin-antitoxin system was identified by its similarity to the RelE-RelB toxin-antitoxin system . Expression of YafQ alone reduces protein synthesis and inhibits growth, and coexpression of DinJ alleviates that phenotype, acting as the antitoxin . YafQ and DinJ form a stable complex which can bind to the dinJ-yafQ palindrome upstream of the translation start site . A strain from which all five toxin-antitoxin systems have been deleted shows no deficiency in its stress response or competitiveness under nutrient-limited conditions . However, biofilm formation is affected via expression of the TabA protein .
Encoded by: yafQ, dinJ
Also called: DinJ/Q
Active forms: DinJ-YafQ

Regulated transcription units and genes:
- cspE (promoter cspEp1, sigma70): cspE, transcription antiterminator and regulator of RNA stability CspE
    repressor, site tgtactttgcCTGGATGCGCTTTCAGttttgagaca at -43.5 from the transcription start; confirmed evidence (binding of purified proteins; site mutation; gene expression analysis). PMID 22026739
- dinJ-yafQ (promoter dinJp, sigma70): dinJ, antitoxin/DNA-binding transcriptional repressor DinJ; yafQ, ribosome-dependent mRNA interferase toxin YafQ
    repressor, site acaattcaagCTGAATAAATATACAGcacaggagat at 89.5 from the transcription start; confirmed evidence (a person inferred or reviewed a computer inference of sequence function based on similarity to a consensus sequence.; binding of purified proteins; site mutation). PMID 19210620, 24898247
